Hexokinase-3 (gene HK3, UniProt P52790, HMDBP00212, locus 5q35.2); also called HK III, Hexokinase type III

Organism: Homo sapiens
Type: enzyme
EC: 2.7.1.1
General function: Involved in ATP binding
Domains: Hexokinase_1 (PF00349), Hexokinase_2 (PF03727)

Reactions:
reaction R00299 (experimental data)
reaction R00867 (experimental data)
reaction R01326 (experimental data)
reaction R01600 (experimental data)
reaction R01786 (experimental data)
reaction R01961 (experimental data)
reaction R03920 (experimental data)

Pathways:
Amino sugar and nucleotide sugar metabolism (map00520); Butirosin and neomycin biosynthesis (map00524); Carbohydrate digestion and absorption (map04973); Fructose and mannose metabolism (map00051); Galactose metabolism (map00052); Glycolysis / Gluconeogenesis (map00010); hexose metabolism; HIF-1 signaling pathway (map04066); Insulin signaling pathway (map04910); Starch and sucrose metabolism (map00500); Type II diabetes mellitus (map04930)

Associated metabolites:
D-Glucose; D-Mannose; Inosine triphosphate; Sorbitol; Adenosine triphosphate; Mannose 6-phosphate; Glucosamine 6-phosphate; ADP; Glucose 6-phosphate; dADP; Glucosamine; Deoxyadenosine triphosphate; IDP; alpha-D-Glucose; beta-D-Glucose 6-phosphate; Beta-D-Fructose 6-phosphate; Sorbitol-6-phosphate; D-Galactose; D-Fructose

Gene Ontology:
Biological process: transmembrane transport; glycolysis; small molecule metabolic process; glucose transport; cellular glucose homeostasis
Cellular component: membrane; mitochondrion; cytosol; protein complex
Function: catalytic activity; atp binding; phosphotransferase activity, alcohol group as acceptor; adenyl ribonucleotide binding; adenyl nucleotide binding; purine nucleoside binding; nucleoside binding; transferase activity, transferring phosphorus-containing groups; transferase activity; hexokinase activity; binding
Molecular function: hormone binding; fructokinase activity; ATP binding; glucokinase activity; mannokinase activity
Process: glucose catabolic process; metabolic process; hexose metabolic process; glycolysis; primary metabolic process; carbohydrate metabolic process; small molecule metabolic process; alcohol metabolic process; glucose metabolic process; monosaccharide metabolic process

References:
PMID 15489334, PMID 16959974, PMID 8812439, PMID 8717435